Organisms with evidence: Carapichea ipecacuanha
Source: MetaCyc

Steps:
1. dopamine + secologanin => H2O + deacetylisoipecoside (EC 4.3.3.3)
   enzyme: deacetylisoipecoside synthase, gene not recorded
2. S-adenosyl-L-methionine + deacetylisoipecoside => 6-O-methyl-N-deacetylisoipecoside + S-adenosyl-L-homocysteine + H+ (EC 2.1.1.-)
   enzyme: deacetylisoipecoside 6-O-methyltransferase [Carapichea ipecacuanha], encoded by IpeOMT1 (D3KY98); located in cytosol
3. 6-O-methyl-N-deacetylisoipecoside + H2O => 6-O-methyl-N-deacetylisoipecoside aglycon + D-glucopyranose (EC 3.2.1.-)
   enzyme: 6-O-methyl-deacetylisoipecoside beta-glucosidase [Carapichea ipecacuanha], encoded by IpeGlu1 (B6ZKM3); inhibited by Cu2+
4. S-adenosyl-L-methionine + 6-O-methyl-N-deacetylisoipecoside aglycon => 6,7-O,O-dimethyl-N-deacetylisoipecoside aglycon + S-adenosyl-L-homocysteine + H+ (EC 2.1.1.-)
   enzyme: 6-O-methyldeacetylisoipecoside aglycon 7-O-methyltransferase [Carapichea ipecacuanha], encoded by IpeOMT3 (D3KYA0); located in cytosol
5. 6,7-O,O-dimethyl-N-deacetylisoipecoside aglycon => protoemetine
   no enzyme is linked to this step in the database
6. dopamine + protoemetine => 7'-O-demethylcephaeline + H2O
   no enzyme is linked to this step in the database
7. S-adenosyl-L-methionine + 7'-O-demethylcephaeline => cephaeline + S-adenosyl-L-homocysteine + H+ (EC 2.1.1.-)
   enzyme: 7'-O-demethylcephaeline 7'-O-methyltransferase [Carapichea ipecacuanha], encoded by IpeOMT2 (D3KY99); located in cytosol
   enzyme: 7'-O-demethylcephaeline 7'-O-methyltransferase [Carapichea ipecacuanha], encoded by CiOMT1 (E7FL15); inhibited by Mn2+, Ni2+, Zn2+, Co2+
8. S-adenosyl-L-methionine + cephaeline => emetine + S-adenosyl-L-homocysteine + H+ (EC 2.1.1.-)
   enzyme: cephaeline 6'-O-methyltransferase [Carapichea ipecacuanha], encoded by IpeOMT1 (D3KY98); located in cytosol
   enzyme: cephaeline O-methyltransferase [Carapichea ipecacuanha], encoded by CiOMT1 (E7FL15)

Genes (5): IpeOMT1, IpeGlu1, IpeOMT3, IpeOMT2, CiOMT1

The pathway described above is: emetine biosynthesis

Identifier: PWY-7135
Pathway class: Alkaloid Biosynthesis
Linked pathways: secologanin -> secologanin and strictosidine biosynthesis
Expected taxonomic range: asterids
Expected taxonomic range: asterids
